MNXR116047: MCHMBARK-RXN.c

Reaction: 5-formyl-tetrahydrosarcinapterin + H(+) = 5,10-methenyl-tetrahydrosarcinapterin + H2O
Mass and charge balanced.
Compounds:
- 5-formyl-tetrahydrosarcinapterin (MNXM10308; metacycM:CPD-22), C36H48N7O20P, charge -4, SMILES C[C@@H]1NC2=C(C(=O)NC(N)=N2)N(C=O)[C@H]1[C@@H](C)NC1=CC=C(C[C@H](O)[C@H](O)[C@H](O)CO[C@H]2O[C@H](COP(=O)([O-])O[C@@H](CCC(=O)[O-])C(=O)N[C@@H](CCC(=O)[O-])C(=O)[O-])[C@@H](O)[C@H]2O)C=C1
- H(+) (MNXM1; mnx:PROTON), H, charge 1, SMILES [H+]
- 5,10-methenyl-tetrahydrosarcinapterin (MNXM12245; metacycM:CPD-11), C36H47N7O19P, charge -3, SMILES CC1[C@H]2[C@H](C)NC3=C(C(=O)NC(N)=N3)[N+]2=CN1C1=CC=C(C[C@H](O)[C@H](O)[C@H](O)CO[C@H]2O[C@H](COP(=O)([O-])O[C@@H](CCC(=O)[O-])C(=O)N[C@@H](CCC(=O)[O-])C(=O)[O-])[C@@H](O)[C@H]2O)C=C1
- H2O (WATER; mnx:WATER), H2O, charge 0, SMILES [H]O[H]
EC numbers: 3.5.4.-; 3.5.4.27 (methenyltetrahydromethanopterin cyclohydrolase)

The same reaction in each source database:
- MetaCyc MCHMBARK-RXN: 5,10-methenyl-tetrahydrosarcinapterin + H2O <=> 5-formyl-tetrahydrosarcinapterin + H+
- ModelSEED rxn20184 (MCHMBARK-RXN.c): H2O + methenyl-tetrahydrosarcinapterin = H+ + 5-formyl-H4SPT
